Automatic matches of the figure's words to Homo sapiens gene names (unchecked): CA1, SMO, PTCH1, ARF4, IFT20, LRP1, INTU, MMP13, ACAN, TIMP3
Automatic matches of the figure's words to Mus musculus gene names (unchecked): Smo, Adamts5, Ptch1, Arf4, Ift20, Lrp1, Intu, pcp, Mmp13, Acan, Timp3

Caption: Hypothesised regulation of extracellular matrix composition by the cilium and ciliary proteins. Matrix-degrading proteases such as ADAMTS-5 bind to the LRP-1 receptor, which is polarised at the periciliary region in chondrocytes, possibly at the endocytosis-active structure, the ciliary pocket (CiPo). These enzymes are trafficked through the endosomal pathway to the lysosome (Lyso), where they are degraded. Recycling of the LRP-1 receptor to the ciliary/CiPo membrane may occur directly from the early endosome (EE) or via the recycling endosome (RE). Ciliary proteins have also been shown to regulate proteases at transcriptional level. The transcriptional effectors of the Hh pathway (GLIs), directly target genes encoding protease-regulating proteins such as TIMP-3, or interact with other transcription factors such as RUNX2 to regulate the expression of the protease itself. The Hh pathway could also interact with other pathways to regulate this process. Transcription of matrix components that determine the composition of the ECM occurs downstream of a calcium response triggered by the action of mechanosensitive receptors on the ciliary membrane, such as the polycystins PC1 and PC2. Proteins involved in intraflagellar transport (IFT), which mediates the trafficking of cargo from the cell body to the tip of the cilium and back via motor protein-driven IFT particles, have been linked to matrix secretion. IFT20 localises to the cis-Golgi, where it is anchored by the protein GMAP210, and could be involved in the targeting of proteins to the cilium via Arf4-driven trafficking and subsequent exocyst-mediated exocytosis. Exocytic and endocytic vesicles in the cytosol are transported by motor proteins along microtubules, which emanate from the main microtubule organising centre (MTOC) of the cell, the centrosome, at the base of the cilium. The mechanism by which IFT20 mediates this ciliary targeting, how it interacts with Arf4, and the extent of polarisation of matrix secretion at the cilium, are unknown. Positioning of the basal body at the plasma membrane, and therefore of the cilium and cellular processes that occur in the periciliary region, is influenced by the planar cell polarity (PCP pathway). PCP effectors such as Inturned and Fuzzy regulate the actin cytoskeleton, which in turn controls basal body polarisation.
Paper: Regulation of the Extracellular Matrix by Ciliary Machinery. Collins I, et al. Cells. 2020 Feb;9(2):278. PMC7072529, F1
Pathway figure: Hypothesised regulation of extracellular matrix composition by the cilium and ciliary proteins
